pentose phosphate pathway

Organism: Mus musculus
Source: MouseCyc (gene list; steps from MetaCyc)

Identifier: PENTOSE-P-PWY
Synonyms: pentose shunt; hexose monophosphate shunt; phosphogluconate pathway; superpathway of oxidative and non-oxidative branches of pentose phosphate pathway
Pathway class: Pentose Phosphate Pathways
Part of: superpathway of glucose and xylose degradation
Sub-pathways: pentose phosphate pathway (non-oxidative branch) I; pentose phosphate pathway (oxidative branch) I
Expected taxonomic range: Bacteria; Eukaryota
Key reactions: transaldolase

Summary (from the reference record of this pathway):
General Background

The pentose phosphate pathway is an alternative way of oxidizing glucose, and in this pathway the oxidation is coupled to NADPH synthesis. As a result, the pentose phosphate pathway is a major source of reducing equivalents for biosynthesis reactions. The pentose phosphate pathway is also important for the conversion of hexoses to pentoses [Zubay83].

About This Pathway

The pentose phosphate pathway is one of the three essential pathways of central metabolism. It supplies three of Escherichia coli's 13 precursor metabolites (compounds needed for the biosyntheses): D-ribose 5-phosphate, D-sedoheptulose 7-phosphate, and D-erythrose 4-phosphate. Regardless of the carbon source upon which Escherichia coli is growing, some carbon must flow through the pentose phosphate pathway to meet the cell's requirements for these metabolites. In addition this pathway is an important source of NADPH, which is also needed for biosyntheses. The pathway begins with one intermediate of glycolysis, β-D-glucose 6-phosphate, and ends with the formation of two others, β-D-fructofuranose 6-phosphate and D-glyceraldehyde 3-phosphate.

For convenience, the pentose phosphate pathway is commonly divided into its preliminary oxidative portion, in which β-D-glucose 6-phosphate is oxidized to D-ribulose 5-phosphate, and its subsequent non-oxidative portion in which through a series of transaldolase and transketolase reactions, D-ribulose 5-phosphate is converted into β-D-fructofuranose 6-phosphate and D-glyceraldehyde 3-phosphate.

Steps:
[pentose phosphate pathway (oxidative branch) I]
1. D-glucopyranose 6-phosphate + NADP+ => 6-phospho D-glucono-1,5-lactone + NADPH + H+ (EC 1.1.1.49; GLU6PDEHYDROG-RXN)
2. 6-phospho D-glucono-1,5-lactone + H2O => H+ + D-gluconate 6-phosphate (EC 3.1.1.31; 6PGLUCONOLACT-RXN)
3. D-gluconate 6-phosphate + NADP+ => D-ribulose 5-phosphate + CO2 + NADPH (EC 1.1.1.44; RXN-9952)
[pentose phosphate pathway (non-oxidative branch) I]
4. D-ribulose 5-phosphate <=> D-xylulose 5-phosphate (EC 5.1.3.1; RIBULP3EPIM-RXN)
5. D-ribulose 5-phosphate <=> D-ribose 5-phosphate (EC 5.3.1.6; RIB5PISOM-RXN)
6. D-ribose 5-phosphate + D-xylulose 5-phosphate <=> D-sedoheptulose 7-phosphate + D-glyceraldehyde 3-phosphate (EC 2.2.1.1; 1TRANSKETO-RXN)
   follows step 4
7. D-sedoheptulose 7-phosphate + D-glyceraldehyde 3-phosphate <=> β-D-fructofuranose 6-phosphate + D-erythrose 4-phosphate (EC 2.2.1.2; TRANSALDOL-RXN)
8. D-erythrose 4-phosphate + D-xylulose 5-phosphate <=> β-D-fructofuranose 6-phosphate + D-glyceraldehyde 3-phosphate (EC 2.2.1.1; 2TRANSKETO-RXN)

Genes (11): Rpia, Rpe, Tktl1, Tktl2, Tkt, Taldo1, G6pdx, G6pd2, Pgd, Pgls, H6pd
